A pathway curated in 421 organisms.

Members:
- Lipoprotein signal peptidase (EC 3.4.23.36), 421 proteins: Release of signal peptides from bacterial membrane prolipoproteins. Hydrolyzes -Xaa-Yaa-Zaa-|-(S,diacylglyceryl)Cys-, in which Xaa is hydrophobic (preferably Leu), and Yaa (Ala or Ser) and Zaa (Gly or Ala) have small, neutral side chains.

Pathway: lipoprotein biosynthesis (signal peptide cleavage) (protein modification).
